MNXR149745: R07046

Reaction: (5Z,8Z,11Z,14Z)-eicosatetraenoate + 2 H(+) + O2 + NADPH = 19(S)-HETE + NADP(+) + H2O
Mass and charge balanced.
Compounds:
- (5Z,8Z,11Z,14Z)-eicosatetraenoate (MNXM1107770; chebi:32395), C20H31O2, charge -1, SMILES CCCCC/C=C\C/C=C\C/C=C\C/C=C\CCCC(=O)[O-]
- H(+) (MNXM1; mnx:PROTON), H, charge 1, SMILES [H+]
- O2 (MNXM735438; chebi:15379), O2, charge 0, SMILES O=O
- NADPH (MNXM738702; chebi:57783), C21H26N7O17P3, charge -4, SMILES NC(=O)C1=CN([C@@H]2O[C@H](COP(=O)([O-])OP(=O)([O-])OC[C@H]3O[C@@H](N4C=NC5=C4N=CN=C5N)[C@H](OP(=O)([O-])[O-])[C@@H]3O)[C@@H](O)[C@H]2O)C=CC1
- 19(S)-HETE (MNXM164070; chebi:34185), C20H32O3, charge 0, SMILES C[C@H](O)CCC/C=C\C/C=C\C/C=C\C/C=C\CCCC(=O)O
- NADP(+) (MNXM5; chebi:58349), C21H25N7O17P3, charge -3, SMILES NC(=O)C1=CC=C[N+]([C@@H]2O[C@H](COP(=O)([O-])OP(=O)([O-])OC[C@H]3O[C@@H](N4C=NC5=C4N=CN=C5N)[C@H](OP(=O)([O-])[O-])[C@@H]3O)[C@@H](O)[C@H]2O)=C1
- H2O (WATER; mnx:WATER), H2O, charge 0, SMILES [H]O[H]
EC numbers: 1.14.14.1 (unspecific monooxygenase)

The same reaction in each source database:
- ModelSEED rxn04852 (R07046): NADPH + O2 + H+ + Arachidonate = H2O + NADP + 19(S)-HETE
- VMH HMR_0940: O2 + h + Nicotinamide adenine dinucleotide phosphate - reduced + arachidonate => Water + Nicotinamide adenine dinucleotide phosphate + 19S-Hydroxy-5Z,8Z,11Z,14Z-Eicosatetraenoic Acid
